# GMEB1
Organism: Homo sapiens
Identifier: Q9Y692
Protein name: Glucocorticoid modulatory element-binding protein 1

Regulation collected from pathway and interaction resources:
- Signalling regulators without a cited paper, each activates GMEB1: ARAF, CLK1 [Wang]
- Binding partners, no direction known: ATF7IP [HPRD, SPIKE; PMID 15231748]; GMEB1 [HINT, HPRD; PMID 10894151, 12702733]; GMEB2 [HINT, HPRD, SPIKE; PMID 10894151, 33961781, 10523663, 16713569]; SMAD1 [HPRD, SPIKE; PMID 15231748, 16189514]; SMAD3 [HPRD, SPIKE; PMID 15231748, 16189514]; SNIP1 [HPRD, SPIKE; PMID 15231748]; TRIM63 [HINT, HPRD, Lit-BM-17, SPIKE; PMID 11927605, 18157088]; UBE2I [HINT, HPRD; PMID 11812797]

Intercellular roles and location: intracellular